MVD deficiency
KEGG variant 4597v1, Homo sapiens
Type: Loss of function
Gene: MVD  mevalonate diphosphate decarboxylase

[Variations]
* mutations; OmimVar: 603236

[Networks]
* Cholesterol biosynthesis (nt06034)

[Diseases]
* Porokeratosis (H01933)

[References]
* Zhang Z et al. Genomic variations of the mevalonate pathway in porokeratosis. Elife 4:e06322 (2015) doi:10.7554/eLife.06322
